Organism: Homo sapiens
Category: Drug Action

Proteins:
Glutamate [NMDA] receptor subunit epsilon-1 (GRIN2A, Q12879); Glutamate [NMDA] receptor subunit epsilon-2 (GRIN2B, Q13224); Glutamate [NMDA] receptor subunit 3A (GRIN3A, Q8TCU5); Vesicular glutamate transporter 3 (SLC17A8, Q8NDX2); Voltage-dependent P/Q-type calcium channel subunit alpha-1A (CACNA1A, O00555); Glutaminase kidney isoform, mitochondrial (GLS, O94925)

Compounds and other labels in the diagram:
Ammonia; Calcium; L-Glutamic acid; L-Glutamine; Memantine; Water

Summary:
Memantine is an N-methyl-D-aspartate (NMDA) receptor antagonist, also know by the brand names Axura, Ebixa, Marixino, Namenda, Namenda 49 Titration Pack, and Namzaric, which is used to treat and manage moderate to severe dementia. Glutamate is a neurotransmitter in the brain that leads to neuronal excitabiity and excessive stimulation in Alzheimer's Disease, so the inhibition of it helps with Alzheimer's Disease. Memantine has also shown minimal activity for GABA, benzodiazepine, dopamine, adrenergic, histamine, and glycine receptors. It has also shwon minimal activity on voltage-dependent Ca2+, Na+, or K+ channels. Memantine inhibits the influx of calcium caused by chronic NMDA receptor activation by glutamate. The Memantine binds to NMDA receptors, which prevents glutamate from activating the receptor which further prevents the influx of calcium. This leads to an improvement of Alzheimer's dementia symptoms, such as increased cognition. At lower concentrations, often used in clinical settings, it can also enhance neuronal synaptic plasticity in the brain, improve memory, and act as a neuroprotectant against the destruction of neurons. Despite the antagonistic effects against NMDA receptors, Memantine has not been proven to prevent or retard the neurodegeneration seen in patients diagnosed with Alzheimer's disease. It only treats symptoms of Alzheimer's disease.

References:
PMID 10029935, PMID 14530799, PMID 16906789, PMID 11026482, PMID 28922160, PMID 26310825, PMID 29126136, PMID 21499247, PMID 23933819, PMID 24504326, PMID 25864721, PMID 8406025, PMID 7679115, PMID 9037519

Pathway: Memantine Action Pathway (SMP0126204, PW127790)